Taurine and hypotaurine metabolism in an organism that the file does not name
Subsystem of OptFlux repository model iCyc792, a genome-scale metabolic model of an organism that the file does not name. It holds 2 reactions and 2 genes.
The model file names no subsystems; reactions are grouped by the subsystem or pathway that their identifiers have in BiGG, VMH, KEGG or MetaCyc, so a group may be only a fragment of its pathway.

1. Acetyl-CoA:orthophosphate acetyltransferase, EC 2.3.1.8
   Phosphate + Acetyl-CoA <-> CoA + Acetylphosphate  (cytosol)
   Genes: PCC7424_4809

2. ATP:acetate phosphotransferase, EC 2.7.2.1
   ATP + Acetate <-> ADP + Acetylphosphate  (cytosol)
   Genes: PCC7424_3504